Pathway figure: Pathways for the synthesis of the major phospholipids in S
Paper: Regulation of phospholipid synthesis in Saccharomyces cerevisiae by zinc depletion. George M. Carman, et al. Biochim Biophys Acta. ;1771(3):322-330. PMC1876696, F1
Text mining of the figure suggests these Homo sapiens genes: PEMT, PSD, PC, TG, PSS, NHS, ECT, KLHL27

Caption: Pathways for the synthesis of the major phospholipids in S. cerevisiae. The pathways shown for the synthesis of phospholipids include the relevant steps discussed in the review. The CDP-DG pathway enzymes (PSS, PS synthase; PSD, PS decarboxylase; PEMT, PE methyltransferase; and PLMT, phospholipid methyltransferase) are highlighted in red. The Kennedy pathway enzymes (EK, ethanolamine kinase; ECT, phosphoethanolamine cytidylyltransferase; EPT, ethanolaminephosphotransferase; CK, choline kinase; CCT, phosphocholine cytidylyltransferase; CPT, cholinephosphotransferase) are highlighted in blue. IPS, inositol phosphate synthase; IPP, inositol phosphate phosphatase; PIS, PI synthase; DPP, DGPP phosphatase; PAP, PA phosphatase; DGA, DG acyltransferase; CTPS, CTP synthetase.
